BPIFA4P (Homo sapiens): relations recorded in Comparative Toxicogenomics Database

BPIFA4P is affected by 17beta-estradiol [PMID 31614463]; atrazine [PMID 22378314]; picene [PMID 32251684].